Automatic matches of the figure's words to Homo sapiens gene names (unchecked): PDK4, PRKAA2, AURKA, CDK6, CDK4, APC, AURKB

Caption: All 106 differentially regulated kinases were analyzed by integrated pathway analysis using IPA. The posttranslational modification cell cycle, cellular assembly and organization, one of the most dominant networks, is depicted here. Signaling pathways are colored according to expression, green representing down-regulation and red representing up-regulation with the expression fold change represented by more intense colors.
Paper: Genetic and pharmacological inhibition of TTK impairs pancreatic cancer cell line growth by inducing lethal chromosomal instability. Jeran K. Stratford, et al. PLoS One. 2017;12(4):e0174863. PMC5381904, Fig 2
Pathway figure: Genetic and pharmacological inhibition of TTK impairs pancreatic cancer cell line growth by inducing lethal chromosomal instability
